5-Oxoavermectin ''2b'' aglycone (cpd08751) in ModelSEED biochemistry

formula C33H46O9, charge 0, mass 586.0; SMILES CC1=C[C@H]2C(=O)O[C@H]3C[C@@H](C/C=C(\C)[C@@H](O)[C@@H](C)/C=C/C=C4\CO[C@H](C1=O)[C@@]42O)O[C@]1(C3)C[C@H](O)[C@H](C)[C@@H](C(C)C)O1; InChIKey XPKKFLVMJSAYAI-MEQIXVRQSA-N

KEGG C11954

Formed in:
- NADPH + O2 + 6,8a-Seco-6,8a-deoxy-5-oxoavermectin ''2b'' aglycone => H2O + NADP + H+ + 5-Oxoavermectin ''2b'' aglycone (rxn04329, EC 1.14.-.-)
Consumed in:
- NADPH + H+ + 5-Oxoavermectin ''2b'' aglycone <=> NADP + Avermectin B2b aglycone (rxn04335)